Text mining of the figure suggests these Homo sapiens genes: MYOD1, CTNNB1, SMARCA4, RB1, HIF1A, TNNC2, MYLK2, VEGFA, MSTN
Text mining of the figure suggests these Mus musculus genes: Myod1, Ctnnb1, Smarca4, Rb1, Hif1a, Tnnc2, Mylpf, Mylk2, Vegfa, Mstn

Caption: Ingenuity Pathway Analysis (IPA) was used to predict transcription factors upstream of differentially expressed muscle genes. The beige nodes (middle tier) represent muscle genes whose expression varies between muscle tissues. The orange nodes (top tier) are transcription factor genes predicted to contribute to muscle specific expression patterns. The blue and red nodes (bottom tier) represent biological functions and disease processes, respectively. Edges represent known, directional regulatory interactions. In the interest of clarity, this network has been manually trimmed to only include the most pertinent nodes. For a complete list of all predictions and regulated genes, please see .
Paper: Transcriptional profiling reveals extraordinary diversity among skeletal muscle tissues. Erin E Terry, et al. eLife. 2018;7:e34613. PMC6008051, F5
Pathway figure: Network interactions of transcription factors predicted to be upstream of differentially expressed skeletal muscle genes
